Organism: Homo sapiens

Components:
- RBL1 (Retinoblastoma-like protein 1, UniProt P28749)
- RBBP4 (Histone-binding protein RBBP4, UniProt Q09028)
- TFDP1 (Transcription factor Dp-1, UniProt Q14186)
- TFDP2 (Transcription factor Dp-2, UniProt Q14188)
- E2F5 (Transcription factor E2F5, UniProt Q15329)
- E2F4 (Transcription factor E2F4, UniProt Q16254)
- LIN52 (Protein lin-52 homolog, UniProt Q52LA3)
- LIN9 (Protein lin-9 homolog, UniProt Q5TKA1)
- LIN54 (Protein lin-54 homolog, UniProt Q6MZP7)
- LIN37 (Protein lin-37 homolog, UniProt Q96GY3)

Reactome: R-HSA-1362264
PDB structures: 5TUV, 5TUU, 7n40
Evidence: biological system reconstruction evidence based on inference from background scientific knowledge used in manual assertion (ECO:0005547)
References: PMID 35082292, PMID 23842645

Complex: DREAM transcriptional repressor complex, RBL1 variant
Complex Portal accession: CPX-2368
Also called: LINC complex; DP, RB-like, E2F, and MuvB complex; Dimerization partner, RB-like, E2F and multi-vulval class B complex; DRM complex

Mediates gene repression during the G0 phase and coordinates periodic gene expression with peaks during the G1/S and G2/M phases. In early G1, the complex binds to E2F, CHR, CDE (cell cycle-dependent element), and CLE (CHR-like element) promoter sites and represses more than 800 cell cycle-dependent genes in quiescent cells, mediating TP53 activity. In the late stage of G1, DREAM-specific protein separates from the MuvB core (LIN9, LIN37, LIN52, LIN53, and LIN54) and then binds to MYBB (P10244) in the S phase to form the MMB complex (CPX-2366) which transactivates cell-cycle genes related to the S/G2/M phase.

Properties: DREAM formation requires the phosphorylation of MuvB protein LIN52 at serine residue 28 by the DYRK1A kinase (Q13627). Phosphorylated LIN52 binds the pocket domain of RBL1/2. It is probable that individual complexes contain only one E2F and one TFDP molecule and additional variants exist, but this is not yet clear.

Gene Ontology: negative regulation of DNA-templated transcription (GO:0045892); sequence-specific DNA binding (GO:0043565); DRM complex (GO:0070176); nucleus (GO:0005634); regulation of DNA-templated transcription (GO:0006355)